UBTD2
Organism: Homo sapiens
Identifier: Q8WUN7
Protein name: Ubiquitin domain-containing protein 2

Regulation collected from pathway and interaction resources:
- Signalling regulators without a cited paper, each activates UBTD2: MAP4K2, NPR2, PTK2B, SCYL2, YES1 [Wang]
- FOXP3 (Forkhead box protein P3) regulates transcription of UBTD2 [HTRIdb; PMID 20554955]
- Binding partners, no direction known: GALT [HINT, HuRI, IntAct; PMID 33961781, 32296183]

Intercellular roles and location: intracellular